Reaction: nicotinamide + N-(ADP-D-ribosyl)diphthamide-[translation elongation factor 2] = diphthamide residue + NAD(+)
Mass and charge balanced.
Compounds:
- nicotinamide (MNXM216; chebi:17154), C6H6N2O, charge 0, SMILES NC(=O)C1=CC=CN=C1
- N-(ADP-D-ribosyl)diphthamide-[translation elongation factor 2] (MNXM737377; metacycM:CPD-12345), C28H42N10O15P2*2, charge 0, SMILES [*]N[C@@H](CC1=NC(CC[C@@H](C(N)=O)[N+](C)(C)C)[N+]([C@@H]2O[C@H](COP(=O)([O-])OP(=O)([O-])OC[C@H]3O[C@@H](N4C=NC5=C(N)N=CN=C54)[C@H](O)[C@@H]3O)[C@@H](O)[C@H]2O)=C1)C([*])=O
- diphthamide residue (MNXM736858; chebi:16692), C13H22N5O2*2, charge 1, SMILES [*]N[C@@H](CC1=CNC(CC[C@@H](C(N)=O)[N+](C)(C)C)=N1)C([*])=O
- NAD(+) (MNXM8; chebi:57540), C21H26N7O14P2, charge -1, SMILES NC(=O)C1=CC=C[N+]([C@@H]2O[C@H](COP(=O)([O-])OP(=O)([O-])OC[C@H]3O[C@@H](N4C=NC5=C4N=CN=C5N)[C@H](O)[C@@H]3O)[C@@H](O)[C@H]2O)=C1

The same reaction in each source database:
- MetaCyc: a diphthamide-[translation elongation factor 2] + NAD+ => N-(ADP-D-ribosyl)diphthamide-[translation elongation factor 2] + nicotinamide

Names: NAD(+)--diphthamide ADP-ribosyltransferase
EC numbers: 2.4.2.36 (NAD(+)--diphthamide ADP-ribosyltransferase)
Source identifiers: MetaCyc RXN-11372
MetaNetX MNXR148541
